EC 2.1.1.109: demethylsterigmatocystin 6-O-methyltransferase (BRENDA)
Reaction: S-adenosyl-L-methionine + 6-demethylsterigmatocystin = S-adenosyl-L-homocysteine + sterigmatocystin
Class: Transferases > Transferring one-carbon groups > Methyltransferases
Synonyms: methyltransferase, demethylsterigmatocystin, O-methyltransferase I
BRENDA pathways: aflatoxin biosynthesis
KEGG pathways: Biosynthesis of secondary metabolites
MetaCyc pathways: aflatoxins B2 and G2 biosynthesis; sterigmatocystin biosynthesis

Protein in Aspergillus parasiticus: NIAH-26 [Yabe 1989, Yabe 1998]; aflO (Q9UQY0) [Motomura 1999]
Natural substrates and products in Aspergillus parasiticus: S-adenosyl-L-methionine + 6-demethylsterigmatocystin -> S-adenosyl-L-homocysteine + sterigmatocystin (involved in biosynthesis of aflatoxins in fungi) [Yabe 1989]
Substrates and products in Aspergillus parasiticus: S-adenosyl-L-methionine + 6-demethylsterigmatocystin -> S-adenosyl-L-homocysteine + sterigmatocystin [Yabe 1989, Yabe 1998]; S-adenosyl-L-methionine + dihydrodemethylsterigmatocystin -> S-adenosyl-L-homocysteine + dihydrosterigmatocystin [Yabe 1989, Yabe 1998]
Inhibitors (-) in Aspergillus parasiticus: N-ethylmaleimide [Yabe 1989]; 6-demethylsterigmatocystin (at higher concentrations) [Yabe 1998]; dihydrodemethylsterigmatocystin (at higher concentrations) [Yabe 1998]
Ki in Aspergillus parasiticus: 0.108 mM for 6-demethylsterigmatocystin [Yabe 1998]; 0.171 mM for dihydrodemethylsterigmatocystin [Yabe 1998]
KM in Aspergillus parasiticus: 0.00094 mM for 6-demethylsterigmatocystin [Yabe 1998]; 0.0025 mM for dihydrodemethylsterigmatocystin [Yabe 1998]
Specific activity in Aspergillus parasiticus: 0.043 µmol/min/mg (with dihydrodemethylsterigmatocystin) [Yabe 1998]; 0.061 µmol/min/mg (with 6-demethylsterigmatocystin) [Yabe 1998]
Subunits in Aspergillus parasiticus: x * 43000, SDS-PAGE [Yabe 1998]
Molecular weight in Aspergillus parasiticus: 15000 Da (gel filtration) [Yabe 1998]; 43000 Da (x * 43000, SDS-PAGE) [Yabe 1998]
pH optimum in Aspergillus parasiticus: 6.6-9 [Yabe 1998]
Cloning in Aspergillus parasiticus: cloning of cDNA [Motomura 1999]
Purification in Aspergillus parasiticus: phenyl-Sepharose, Sephacryl S-300, Matrex gel Green A [Yabe 1998]

Protein in Aspergillus parasiticus NIAH-26: NIAH-26 [Yabe 1989, Yabe 1998]
Natural substrates and products in Aspergillus parasiticus NIAH-26: S-adenosyl-L-methionine + 6-demethylsterigmatocystin -> S-adenosyl-L-homocysteine + sterigmatocystin (involved in biosynthesis of aflatoxins in fungi) [Yabe 1989]
Substrates and products in Aspergillus parasiticus NIAH-26: S-adenosyl-L-methionine + 6-demethylsterigmatocystin -> S-adenosyl-L-homocysteine + sterigmatocystin [Yabe 1989, Yabe 1998]; S-adenosyl-L-methionine + dihydrodemethylsterigmatocystin -> S-adenosyl-L-homocysteine + dihydrosterigmatocystin [Yabe 1989, Yabe 1998]

Protein in Aspergillus nidulans: studied in [Kelkar 1996]
Substrates and products in Aspergillus nidulans: S-adenosyl-L-methionine + 6-demethylsterigmatocystin -> S-adenosyl-L-homocysteine + sterigmatocystin [Kelkar 1996]

References:
[Yabe 1989] Yabe, K.; Ando, Y.; Hashimoto, J.; Hamasaki, T. Two distinct O-methyltransferases in aflatoxin biosynthesis (1989), Appl. Environ. Microbiol., 55, 2172-2177.
[Kelkar 1996] Kelkar, H.S.; Keller, N.P.; Adams, T.H. Aspergillus nidulans stcP encodes an O-methyltransferase that is required for sterigmatocystin biosynthesis (1996), Appl. Environ. Microbiol., 62, 4296-4298.
[Yabe 1998] Yabe, K.; Matsushima, K.I.; Koyama, T.; Hamasaki, T. Purification and characterization of O-methyltransferase I involved in conversion of demethylsterigmatocystin to sterigmatocystin and of dihydrodemethylsterigmatocystin to dihydrosterigmatocystin during aflatoxin biosynthesis (1998), Appl. Environ. Microbiol., 64, 166-171.
[Motomura 1999] Motomura, M.; Chihaya, N.; Shinozawa, T.; Hamasaki, T.; Yabe, K. Cloning and characterization of the O-methyltransferase I gene (dmtA) from Aspergillus parasiticus associated with the conversions of demethylsterigmatocystin to sterigmatocystin and dihydrodemethylsterigmatocystin to dihydrosterigmatocystin in aflatoxin biosynthesis (1999), Appl. Environ. Microbiol., 65, 4987-4994.